Drug: Hexestrol diphosphate sodium
KEGG drug D07826
Also called: Diethylstilbestrol diphosphate tetrasodium salt; Stilphostrol (TN)

[Properties]
  Formula: C18H18O8P2. 4Na
  Exact mass: 516.0068
  Mol weight: 516.24

[Efficacy]
  Antineoplastic, Estrogen receptor agonist

[Targets]
  NR3A (ESR)

[Pathways of the targets]
  Estrogen signaling pathway (hsa04915)

[Class]
  Hormonal agent
  DG01584  Estrogen receptor agonist

[Classification]
  Anatomical Therapeutic Chemical (ATC) classification > G GENITO URINARY SYSTEM AND SEX HORMONES > G03 SEX HORMONES AND MODULATORS OF THE GENITAL SYSTEM > G03C ESTROGENS > G03CB Synthetic estrogens, plain > G03CB02 Diethylstilbestrol
  Anatomical Therapeutic Chemical (ATC) classification > G GENITO URINARY SYSTEM AND SEX HORMONES > G03 SEX HORMONES AND MODULATORS OF THE GENITAL SYSTEM > G03C ESTROGENS > G03CC Estrogens, combinations with other drugs > G03CC05 Diethylstilbestrol
  Anatomical Therapeutic Chemical (ATC) classification > L ANTINEOPLASTIC AND IMMUNOMODULATING AGENTS > L02 ENDOCRINE THERAPY > L02A HORMONES AND RELATED AGENTS > L02AA Estrogens > L02AA01 Diethylstilbestrol
  Anatomical Therapeutic Chemical (ATC) classification > L ANTINEOPLASTIC AND IMMUNOMODULATING AGENTS > L02 ENDOCRINE THERAPY > L02A HORMONES AND RELATED AGENTS > L02AA Estrogens > L02AA04 Fosfestrol
  Drug groups > Hormonal agent > DG01584  Estrogen receptor agonist > DG00466  Diethylstilbestrol
  Target-based classification of drugs > Nuclear receptors > Estrogen like receptors > Estrogen receptor > NR3A (ESR)

[Comment]
  Active form of prodrug: Diethylstilbestrol
  ATC code: G03CB02 G03CC05 L02AA01 L02AA04
  Chemical structure group: DG00466

[Cross-references]
  CAS: 4719-75-9
  PubChem: 96024523
  LigandBox: D07826
